Candidate Homo sapiens genes, from OCR of the figure and alias matching: CXCL5, SOX9, CXCR3, GSK3B, STAT3, CXCR2
Candidate Mus musculus genes, from OCR of the figure and alias matching: Cxcl5, Sox9, Cxcr3, Gsk3b, Stat3, Cxcr2

Caption: CXCL5 induced in various ways participates in different signaling pathways to promote tumor metastasis. CXCL5-CXCR2 axis is involved in the process of epithelial-mesenchymal transformation (EMT), invasion, and metastasis of cancer cells via the PI3K/AKT/GSK-3β/Snail-Twist pathway, ERK/Elk-1/Snail pathway, as well as JNK and p38 pathways.
Paper: CXCL5: A coachman to drive cancer progression. Jie Deng, et al. Front Oncol. 2022;12:944494. PMC9376318, F3
Pathway figure: CXCL5: A coachman to drive cancer progression
